hsa-miR-488-3p
Homo sapiens, miRTarBase

Content: experimentally tested microRNA to target interactions; genes are those of the organism named

Repressed targets with strong evidence (5):
- BCL2L11 (BCL2 like 11): Luciferase reporter assay, qRT-PCR, Western blot; PMID 27376839
- PAX6 (paired box 6): Luciferase reporter assay, qRT-PCR, Western blot (site GAAUGUUCAUAAUGCUUUCAA, GAAUGUUCAUAAUGGAAAGUA); PMID 26738864
- POMC (proopiomelanocortin): Luciferase reporter assay, Microarray; Luciferase reporter assay, Microarray, qrt-pcr; PMID 21168126, 31847355
- EIF3A (eukaryotic translation initiation factor 3 subunit A): Luciferase reporter assay; PMID 28074905
- SLC39A8 (solute carrier family 39 member 8): Luciferase reporter assay, Immunoblotting, qRT-PCR; PMID 23688035

Weak evidence from CLASH, PMID 23622248 (1):
CYP2E1

Weak evidence from HITS-CLIP, PMID 19536157 (5):
- AHCY (adenosylhomocysteinase)
- CIAO1 (cytosolic iron-sulfur assembly component 1)
- COQ10B (coenzyme Q10B)
- ENAH (ENAH actin regulator)
- TGFBR2 (transforming growth factor beta receptor 2)

Weak evidence from HITS-CLIP, PMID 23313552 (2):
MIDN, DHCR24

Weak evidence from HITS-CLIP, PMID 23824327 (9):
FAM169BP LINS1 HAS2 ZMAT3 ZNF619 PSMB5 PKNOX1 INAVA CYP2U1

Weak evidence from PAR-CLIP, PMID 20371350 (10):
- RAB6A (RAB6A, member RAS oncogene family)
- LBR (lamin B receptor)
- ARID1A (AT-rich interaction domain 1A)
- GRWD1 (glutamate rich WD repeat containing 1)
- ZBTB21 (zinc finger and BTB domain containing 21)
- SMDT1 (single-pass membrane protein with aspartate rich tail 1)
- SMG1 (SMG1 nonsense mediated mRNA decay associated PI3K related kinase)
- TSHZ1 (teashirt zinc finger homeobox 1)
- ZNF284 (zinc finger protein 284)
- YDJC (YdjC chitooligosaccharide deacetylase homolog)

Weak evidence from PAR-CLIP, PMID 21572407 (15):
ANAPC16, ARF6, BAG4, EEF2, FAM222B, MED17, MRPL18, PITPNC1, POLDIP3, RAB4A, SNAP47, SUPT7L, TWF1, VPS4B, ZNF267

Weak evidence from PAR-CLIP, PMID 22012620 (9):
EIF1AX, GHSR, SNRNP48, SLC25A16, LRRC41, FRK, ERBIN, SLC12A7, SENP6

Weak evidence from PAR-CLIP, PMID 22100165 (30):
AGPAT5, BRMS1L, CBX5, ECE1, EFCAB6, EIF6, FAM169A, FAXC, GPR107, HACD4, HAT1, MLLT1, MOB1B, NAXD, NRIP3, PCDHA6, PLET1, PRELP, RABIF, RPS15A, S1PR2, SGIP1, SYNM, TBC1D8, TMEM167A,
TMEM9B, UNC5C, WWTR1, ZNF548, ZNF621

Weak evidence from PAR-CLIP, PMID 22291592 (4):
- HERC2 (HECT and RLD domain containing E3 ubiquitin protein ligase 2)
- DDX39A (DExD-box helicase 39A)
- DTX3L (deltex E3 ubiquitin ligase 3L)
- GPR26 (G protein-coupled receptor 26)

Weak evidence from PAR-CLIP, PMID 23446348 (11):
- ARL5B (ARF like GTPase 5B)
- ARPP19 (cAMP regulated phosphoprotein 19)
- C11orf58 (chromosome 11 open reading frame 58)
- CCDC149 (coiled-coil domain containing 149)
- FLCN (folliculin)
- MC2R (melanocortin 2 receptor)
- NPM3 (nucleophosmin/nucleoplasmin 3)
- PRDM2 (PR/SET domain 2)
- TUBB2A (tubulin beta 2A class IIa)
- VMA22 (vacuolar ATPase assembly factor VMA22)
- ZNF83 (zinc finger protein 83)

Weak evidence from PAR-CLIP, PMID 23592263 (13):
ALG8, BRPF1, FYTTD1, KCNA5, KLHDC3, POFUT3, PRXL2C, PXK, RPS27A, SDC4, SLC16A1, SRPRB, TPM3

Weak evidence from PAR-CLIP, PMID 24398324 (4):
C6orf120, PPP1R15B, TJAP1, ZNF281

Weak evidence from PAR-CLIP, PMID 26701625 (10):
- PABPN1 (poly(A) binding protein nuclear 1)
- TUBB (tubulin beta class I)
- BCL2L2-PABPN1 (BCL2L2-PABPN1 readthrough)
- ZFAND3 (zinc finger AN1-type containing 3)
- STK4 (serine/threonine kinase 4)
- TMEM51 (transmembrane protein 51)
- UBC (ubiquitin C)
- AKT1S1 (AKT1 substrate 1)
- TMEM54 (transmembrane protein 54)
- LRRC59 (leucine rich repeat containing 59)

Weak evidence from PAR-CLIP, PMID 27292025 (3):
ABHD12, LSM4, PDGFB
